MNXR201049: reaction in the MetaNetX namespace

Reaction: an acyl-3-O-(beta-D-galactosyl)-sn-glycerol (MNXM1089470) + a triacylglycerol (MNXM732992) = a 1,2-diacylglycerol (MNXM738568) + a 1,2-diacyl-3-O-(beta-D-galactosyl)-sn-glycerol (MNXM741362)
Not balanced or not checked.
Compounds:
- an acyl-3-O-(beta-D-galactosyl)-sn-glycerol (MNXM1089470; chebi:141434), C9H16O8*2, charge 0, SMILES [*]OC[C@H](CO[C@@H]1O[C@H](CO)[C@H](O)[C@H](O)[C@H]1O)O[*]
- a triacylglycerol (MNXM732992; chebi:17855), C6H5O6*3, charge 0, SMILES [*]C(=O)OCC(COC([*])=O)OC([*])=O
- a 1,2-diacylglycerol (MNXM738568; chebi:49172), C5H6O5*2, charge 0, SMILES [*]C(=O)OCC(CO)OC([*])=O
- a 1,2-diacyl-3-O-(beta-D-galactosyl)-sn-glycerol (MNXM741362; chebi:17615), C11H16O10*2, charge 0, SMILES [*]C(=O)OC[C@H](CO[C@@H]1O[C@H](CO)[C@H](O)[C@H](O)[C@H]1O)OC([*])=O

The same reaction in each source database:
- Rhea 68116: a 1,2-diacyl-3-O-(beta-D-galactosyl)-sn-glycerol + a 1,2-diacylglycerol = an acyl-3-O-(beta-D-galactosyl)-sn-glycerol + a triacylglycerol
